NRK: pathway-derived functional interactions
Reactome functional interaction network. Organism: Homo sapiens.

NRK acts on [activation] MAP3K1.
NRK is acted on by [activation] TNF, TNFRSF1A, TRADD, TRAF2.